Organism: Schizosaccharomyces pombe 972h-

Components:
- SPAC11E3.05 (Uncharacterized RWD, RING finger and WD repeat-containing protein C11E3.05, UniProt O13686)
- SPAC4F8.11 (Uncharacterized WD repeat-containing protein C4F8.11, UniProt O14186)
- sec13 (Protein transport protein sec13, UniProt O94319)
- SPAC12G12.01c (Uncharacterized WD repeat-containing protein C12G12.01c, UniProt Q09866)
- seh1 (Nucleoporin seh1, UniProt Q10099)

Evidence: biological system reconstruction evidence based on inference from background scientific knowledge used in manual assertion (ECO:0005547)
References: PMID 33534698

Complex: GATOR2 complex
Complex Portal accession: CPX-26527

Functions as an activator of the amino acid-sensing branch of the TORC1 pathway. Indirectly activates TORC1 (CPX-26512) through the inhibition of the GATOR1 complex (CPX-26523).

Gene Ontology: GATOR2 complex (GO:0061700); negative regulation of TORC1 signaling (GO:1904262); positive regulation of TORC1 signaling (GO:1904263)